# CDK6 (cyclin dependent kinase 6)

Organism: Homo sapiens
Source: PhosphoSitePlus regulatory sites

Modified sites with a known effect (1):
- Y24 phosphorylation: AEIGEGAyGKVFKAR | domain Pkinase | function: molecular association, regulation; enzymatic activity, inhibited; activity, inhibited | process: cell cycle regulation | protein binding: CCND3 (disrupted); CCND1 (disrupted) | PMID 23429262

Protein type: Cell cycle regulation; EC 2.7.11.22; KINASE; Kinase, protein; Protein kinase, CMGC; Protein kinase, Ser/Thr (non-receptor)
UniProt: Q00534
